Borcs7, Snapin mouse PMID:30067980
Organism: Mus musculus
Type: Gene Ontology causal activity model

Activities:
1. activity of Borcs7 [PMID 30067980]
   occurs in: hindlimb [PMID 30067980]
   is causally upstream of or within neuromuscular process [PMID 30067980]
2. activity of Borcs7 [PMID 30067980]
   occurs in: lysosome [PMID 30067980]
   is causally upstream of or within vesicle-mediated transport [PMID 30067980]
3. activity of Borcs7 [PMID 30067980]
   is causally upstream of or within walking behavior [PMID 30067980]
4. activity of Borcs7 [PMID 30067980]
   is causally upstream of or within embryo development [PMID 30067980]
5. activity of Borcs7 [PMID 30067980]
   is causally upstream of or within axon development [PMID 30067980]
6. activity of Borcs7 [PMID 30067980]
   is causally upstream of or within motor behavior [PMID 30067980]
7. activity of Borcs7 [PMID 30067980]
   is causally upstream of or within lysosome localization [PMID 30067980]
8. activity of Borcs7 [PMID 30067980]
   is causally upstream of or within response to cycloheximide [PMID 30067980]
9. protein binding, enabled by Snapin [PMID 30067980]
10. protein binding, enabled by Borcs7 [PMID 30067980]

Gene products: Borcs7, Snapin